Organism: Bacillales
Source: RegPrecise 3
Regulator type: Transcription factor
Regulation mode: repressor
Genomes: Bacillus clausii KSM-K16 (6 genes); Bacillus subtilis subsp. subtilis str. 168 (6 genes); Bacillus cereus ATCC 14579 (6 genes); Geobacillus kaustophilus HTA426 (6 genes); Bacillus halodurans C-125 (6 genes); Bacillus licheniformis DSM 13 (6 genes); Bacillus pumilus SAFR-032 (3 genes); Bacillus amyloliquefaciens FZB42 (6 genes); Anoxybacillus flavithermus WK1 (5 genes)
Most common sites: ACAATGTGTAAAGACAGGTGTA, TACACCTGTCTTGACACCTATA, TATAGGTGTCAAGACAGGTGTA, TACAGTTGTCTTGTCACCTATA, TATAGGTGACAAGACAACTGTA, AAAAAGTGTCTTGTCACATGAA

Regulated gene orthologs, most conserved first:
- nadB (L-aspartate oxidase (EC 1.4.3.16)): 9 of 9 genomes (ABC1547, BSU27870, BC4423, GK2601, BH1218, BLi02914, BPUM_2427, RBAM_024920, Aflv_0703)
- nadC (Probable nicotinate-nucleotide pyrophosphorylase [carboxylating] (EC 2.4.2.19)): 9 of 9 genomes (ABC1548, BSU27860, BC4422, GK2600, BH1219, BLi02913, BPUM_2426, RBAM_024910, Aflv_0704)
- nadA (Quinolinate synthetase (EC 4.1.99.-)): 9 of 9 genomes (ABC1549, BSU27850, BC4421, GK2599, BH1220, BLi02912, BPUM_2425, RBAM_024900, Aflv_0705)
- nifS (Cysteine desulfurase (EC 2.8.1.7)): 8 of 9 genomes (ABC1546, BSU27880, BC4424, GK2602, BH1217, BLi02915, RBAM_024930, Aflv_0702)
- niaR (NAD biosynthesis transcription regulator, HTH_11 family): 8 of 9 genomes (ABC1545, BSU27890, BC4425, GK2603, BH1216, BLi02916, RBAM_024940, Aflv_0701)
- niaP (Niacin transporter NiaP): 5 of 9 genomes (BSU02950, BC5418, GK3433, BLi00841, RBAM_003210)
- niaY (Predicted nicotinate-regulated transporter NiaY): 2 of 9 genomes (ABC2773, BH3254)

Regulog: NiaR - Bacillales
Biological process: NAD biosynthesis
Effector: Niacin
Regulator family: NiaR
